A KEGG ortholog group

Reactions catalysed
* L-Serine + Indoleglycerol phosphate <=> L-Tryptophan + D-Glyceraldehyde 3-phosphate + H2O (R02722)

Pathways
* Glycine, serine and threonine metabolism (map00260)
* Phenylalanine, tyrosine and tryptophan biosynthesis (map00400)
* Metabolic pathways (map01100)
* Biosynthesis of secondary metabolites (map01110)
* Biosynthesis of amino acids (map01230)

Modules
* Tryptophan biosynthesis, chorismate => tryptophan (M00023)

Functional classification
* Enzymes > 4. Lyases > 4.2  Carbon-oxygen lyases > 4.2.1  Hydro-lyases > 4.2.1.20  this ortholog

This ortholog is tryptophan synthase.
KEGG ortholog K01694
Symbol: TRP
EC: 4.2.1.20

Genes in model organisms
* Saccharomyces cerevisiae (budding yeast): TRP5
* Schizosaccharomyces pombe (fission yeast): trp2

Cross-references
* COG: COG0133 COG0159
* GO: 0004834

References
* Zalkin H and Yanofsky C. Yeast gene TRP5: structure, function, regulation. J Biol Chem 257:1491-500 (1982) PMID:6276387
